A glycan

Properties
* Mass: 4135.7 (Asn)
* Composition: (GlcNAc)2 (Man)23 (Asn)1

Pathways
* Various types of N-glycan biosynthesis (map00513)
* Metabolic pathways (map01100)

The glycan described above: (GlcNAc)2 (Man)23 (Asn)1
KEGG glycan G13048
